Possible Homo sapiens genes, matched automatically to the figure's text: NOTCH1, TLR4, BMP2
Possible Mus musculus genes, matched automatically to the figure's text: Notch1, alp, Bmp2

Caption: In AVICs of stenotic valves, stimulation of TLR4 with LPS induces enhanced activation of Notch1, and augmented phosphorylation of ERK1/2 and NF-κB. Notch1 modulates ERK1/2 and NF-κB activity through its intracellular domain NICD1. Both the ERK1/2 and NF-κB pathways are involved in up-regulating the expression of pro-osteogenic proteins. It appears that the ERK1/2 pathway up-regulates the pro-osteogenic response in human AVICs primarily through modulation of NF-κB activation.
Paper: Notch1 promotes the pro-osteogenic response of human aortic valve interstitial cells via modulation of ERK1/2 and NF-κB activation. Qingchun Zeng, et al. Arterioscler Thromb Vasc Biol. ;33(7):1580-1590. PMC3778193, F6
Pathway figure: Notch1 promotes the pro-osteogenic response of human aortic valve interstitial cells via modulation of ERK1/2 and NFKB activation
